RAB11B (RAB11B, member RAS oncogene family)
Signalling relations curated in SPIKE. Organism: Homo sapiens.

Member of: Rab GTPases (family)
Interacts with: SREBF2 (Y2H) [PMID 17145710]; OLFM2 (Y2H) [PMID 17145710]; H2AX (IP) [PMID 20000738]; EPB41 (Y2H) [PMID 17145710]; MYO5B (IP) [PMID 16713569]